Curated chemical-gene interactions, Comparative Toxicogenomics Database
Organism: Homo sapiens

The compound results in decreased phosphorylation of protein:
- AKT1, IGF1R, RB1, RPS6KB1 (PMID 24986516)

Interactions in context:
- the compound inhibits the reaction [palbociclib results in increased phosphorylation of AKT1 protein] (PMID 24986516)
- [the compound co-treated with palbociclib] results in increased expression of CCND1 protein (PMID 24986516)
- CCND1 mutant form results in increased susceptibility to the compound (PMID 24986516)
- [CCND1 mutant form results in increased susceptibility to the compound] which results in decreased phosphorylation of RPS6KB1 protein (PMID 24986516)
- [CDK4 mutant form co-treated with CDK6 mutant form] results in increased susceptibility to the compound (PMID 24986516)
- [[CDK4 mutant form co-treated with CDK6 mutant form] results in increased susceptibility to the compound] which results in decreased phosphorylation of RPS6KB1 protein (PMID 24986516)
- CDKN2A gene mutant form results in decreased susceptibility to the compound (PMID 24986516)
- [the compound co-treated with palbociclib] results in decreased phosphorylation of IGF1R protein (PMID 24986516)
- the compound promotes the reaction [palbociclib results in decreased phosphorylation of RB1 protein] (PMID 24986516)
- RB1 mutant form results in decreased susceptibility to the compound (PMID 24986516)
- palbociclib promotes the reaction [the compound results in decreased phosphorylation of RPS6KB1 protein] (PMID 24986516)

Effects on cell and tissue processes:
- the compound promotes the reaction [[CDK4 mutant form co-treated with CDK6 mutant form] results in decreased cell population proliferation], in Pancreas, Cell Line, Tumor (PMID 24986516)
- the compound promotes the reaction [CDK4 mutant form results in decreased cell population proliferation], in Pancreas, Cell Line, Tumor (PMID 24986516)
- the compound promotes the reaction [palbociclib results in decreased cell population proliferation], in Pancreas, Cell Line, Tumor (PMID 24986516)
- the compound results in decreased cell population proliferation, in Pancreas, Cell Line, Tumor (PMID 24986516)
- CDKN2A protein affects the reaction [the compound promotes the reaction [palbociclib results in decreased cell population proliferation]], in Pancreas, Cell Line, Tumor (PMID 24986516)
- CDKN2A protein affects the reaction [palbociclib promotes the reaction [the compound results in decreased cell population proliferation]], in Pancreas, Cell Line, Tumor (PMID 24986516)
- [palbociclib co-treated with the compound] results in decreased cell population proliferation, in Pancreas, Cell Line, Tumor (PMID 24986516)
- palbociclib promotes the reaction [the compound results in decreased cell population proliferation], in Pancreas, Cell Line, Tumor (PMID 24986516)
- [RB1 mutant form results in decreased susceptibility to palbociclib] inhibits the reaction [the compound promotes the reaction [palbociclib results in decreased cell population proliferation]], in Pancreas, Cell Line, Tumor (PMID 24986516)
- TSC2 mutant form inhibits the reaction [the compound promotes the reaction [palbociclib results in decreased cell population proliferation]], in Pancreas, Cell Line, Tumor (PMID 24986516)
- the compound promotes the reaction [palbociclib results in increased cellular senescence], in Pancreas, Cell Line, Tumor (PMID 24986516)
- the compound promotes the reaction [palbociclib results in increased negative regulation of mitotic cell cycle], in Pancreas, Cell Line, Tumor (PMID 24986516)

Compound: BMS 754807 (MeSH C545990)
